Coenzyme A biosynthesis in Sinorhizobium fredii (strain NBRC 101917 / NGR234)

Class: Cofactor biosynthesis

Sub-pathway: CoA from (R)-pantothenate
Step 1 of 5: Pantothenate kinase, gene coaA (NGR_c33980), UniProt C3MBB9, EC 2.7.1.33
  (R)-pantothenate + ATP = (R)-4'-phosphopantothenate + ADP + H(+) [RHEA:16373]
  Location: Cytoplasm
  Evidence for the pathway: by sequence model
Step 4 of 5: Phosphopantetheine adenylyltransferase, gene coaD (NGR_c15810), UniProt C3MD28, EC 2.7.7.3
  (R)-4'-phosphopantetheine + ATP + H(+) = 3'-dephospho-CoA + diphosphate [RHEA:19801]
  Cofactors: Mg(2+)
  Location: Cytoplasm
  Evidence for the pathway: by sequence model
